methylglyoxal degradation III

Organism: Escherichia coli K-12 MG1655
Source: EcoCyc 27.1

Identifier: PWY-5453
Pathway class: Methylglyoxal Detoxification
Part of: superpathway of methylglyoxal degradation
Linked pathways: (S)-propane-1,2-diol -> transport out of the cell; methylglyoxal -> methylglyoxal synthase -> L-threonine degradation III (to methylglyoxal)
Evidence: experimental
References: PMID 16077126

Summary:
General Background

Methylglyoxal is produced in small amounts during glycolysis (via dihydroxyacetone phosphate), fatty acid metabolism (via acetone) and protein metabolism (via aminoacetone). Methylglyoxal is highly toxic, most likely as a result of its interaction with protein side chains (see [PMID 10597025] for a review). There are several pathways for the detoxification of methylglyoxal, based on different enzymes that are able to convert methylglyoxal to less toxic compounds. These enzymes include glyoxalase enzymes, methylglyoxal reductases, aldose reductases, aldehyde reductases and methylglyoxal dehydrogenases.

About This Pathway

In E. coli there are several pathways for the removal of methylglyoxal. In this pathway, methylglyoxal is reduced to acetol by the action of various enzymes possessing methylglyoxal reductase activity. Most of the enzymes that have been characterized with this activity belong to the NADPH-dependent aldo-keto reductase subfamily of the aldo-keto reductase (AKR) superfamily. AKRs are found in both prokaryotes and eukaryotes and catalyze the reduction of carbonyl-containing aldehyde and/or ketone containing compounds to their corresponding alcohols. A few dual-specificity AKRs are also able to utilize NADH. An AKR from E. coli has been identified that is NADH-specific (AKR11B2, the product of gene ydjG). AKRs have been of considerable interest in metabolic engineering studies [PMID 16813561].

E. coli K-12 enzymes homologous to mammalian AKRs have been shown to catalyze the methylglyoxal reductase reaction [PMID 16077126]. Overexpression of the aldo-keto reductase AKR14A1, encoded by the gpr gene, leads to increased resistance to methylglyoxal [PMID 12583903]. In addition, three other genes yeaE (yeaE), dkgA (yqhE), and dkgB (yafB) were shown to encode proteins with similar activities. All four proteins were purified, and shown to catalyze the reaction in vitro, in the presence of NADPH [PMID 16077126].

Prolonged incubation of E. coli cell-free extracts with methylglyoxal resulted in conversion of acetol to (S)-propane-1,2-diol. The enzyme proposed to catalyze (S)-propane-1,2-diol production is L-1,2-propanediol dehydrogenase / glycerol dehydrogenase [PMID 6183251, 3920199]. In bacteria (S)-propane-1,2-diol is a dead-end metabolite and exits the cell rapidly [PMID 2644239].

Although AKRs can reduce methylglyoxal to acetol, a methylglyoxal reductase (NADPH-dependent) encoded by an unknown gene was purified from E. coli and shown to convert methylglyoxal to lactaldehyde (see pathway methylglyoxal degradation IV).

Reviews: [PMID 23103600], [PMID 10597025], and Booth, I.R. (2005) Glycerol and Methylglyoxal Metabolism, Module 3.4.3 in

Reactions in order:
1. H+ + methylglyoxal + NADPH => acetol + NADP+ (EC 1.1.1.21; RXN0-4281)
   enzyme: methylglyoxal reductase, encoded by yeaE (b1781); Km glycolaldehyde 7000 µM, glyoxal 10000 µM, methylglyoxal 2090 µM; kcat glyoxal 0.25 /s; evidence: experimental, PMID 16077126. Note: The enzyme showed weak activity toward D/L glyceraldehyde as substrate [PMID 16077126].
   enzyme: methylglyoxal reductase, encoded by gpr (b3001); Km methylglyoxal 3240 µM; evidence: experimental, PMID 16077126
   enzyme: methylglyoxal reductase, encoded by yqhD (b3011); Km methylglyoxal 2600 µM; kcat methylglyoxal 4.73333 /s; evidence: experimental, PMID 24113547, 20543070
   enzyme: methylglyoxal reductase, encoded by dkgA (b3012); Km vanillin 200 µM, glycolaldehyde 12000 µM, glyoxal 22000 µM, NADPH 23 µM, furfural 130000 µM, methylglyoxal 2050 µM; kcat vanillin 0.0466667 /s, glycolaldehyde 0.25 /s, glyoxal 4.93333 /s, methylglyoxal 27.6167 /s; evidence: experimental, PMID 16077126, 16284956, 31186336
   enzyme: methylglyoxal reductase, encoded by dkgB (b0207); Km methylglyoxal 2460 µM; kcat methylglyoxal 29.15 /s; evidence: experimental, PMID 16077126
2. acetol + NADH + H+ <=> (S)-propane-1,2-diol + NAD+ (RXN-8632)
   enzyme: L-1,2-propanediol dehydrogenase, encoded by gldA (b3945); Km acetoin 3400 µM, NAD+ 150 µM; kcat acetoin 1.4 /s; evidence: experimental, PMID 6183251, 40950, 27931827. Note: The enzyme accepts 1,2-propanediol as a substrate with the same [PMID 6183251] or even higher [PMID 40950] activity as with glycerol or D-1-amino-2-propanol [PMID 6365902]. The Km for 1,2-propanediol (1.1 mM) is much lower than that for glycerol (140 mM) [PMID 3920199].

Genes (6): yeaE, gpr, yqhD, dkgA, dkgB, gldA
